CLTA: pathway-derived functional interactions
Reactome functional interaction network. Organism: Homo sapiens.

CLTA is acted on by [activation] ARAP1, ARAP2, ARF6, ARFGAP3, ARHGAP5, ARHGAP6, ASAP1, CHN1, GPLD1, KDELR1.
CLTA is acted on by [catalysis, same complex, shared input] DNM2, MAPK1, RPS6KA1, RPS6KA2, RPS6KA3, RPS6KA4, RPS6KA5, RPS6KA6.
CLTA is acted on by [catalysis] DNAL4.
CLTA is functionally linked, without direction, to [activation, inhibition, same complex, shared input] ARFGAP1.
CLTA is functionally linked, without direction, to [same complex, shared input] AAK1, ACTR2, ACTR3, ADRB2, AGFG1, AMPH, AP1B1, AP1G1, AP1M1, AP1M2, AP1S1, AP1S2, AP1S3, AP2A1, AP2A2, AP2B1, AP2M1, AP2S1, APOB, AREG, ARPC1A, ARPC2, ARPC3, ARPC4, ARPC5, ARRB1, ARRB2, AVP, AVPR2, BIN1, BTC, CBL, CD3D, CD3G, CD4, CD74, CFTR, CHRM2, CLTB, CLTC, CLTCL1, CTTN, DAB2, DNAJC6, DVL2, EGF, EGFR, EPGN, EPS15L1, EREG, FCHO1, FCHO2, FNBP1, FNBP1L, FZD4, GAK, GAPVD1, GRB2, HBEGF, HGS, HIP1, HIP1R, HLA-DPA1, HLA-DPB1, HLA-DQA1, HLA-DQA2, HLA-DQB1, HLA-DQB2, HLA-DRA, HLA-DRB1, HLA-DRB3, HLA-DRB4, HLA-DRB5, HSPA8, IGF2R, IL7R, ITSN1, KDELR2, KDELR3, KIAA0319, KIF4A, KIF4B, L1CAM, LDLR, LDLRAP1, LRP2, M6PR, NECAP1, NGF, NTRK1, OCRL, PACSIN2, PCSK9, PICALM, PIK3C2A, RAB5A, REPS1, REPS2, RPS27A, SCARB2, SGIP1, SH3GL2, SH3KBP1, SLC18A3, SLC2A8, SNX9, STAM, STAM2, STON2, SYNJ1, SYNJ2, SYT1, SYT2, SYT9, TF, TFRC, TGFA, TGOLN2, TRIP10, UBA52, UBB, UBC, VAMP2, VAMP3, VAMP4, VAMP7, VAMP8, VLDLR, WASL, WNT5A.
CLTA is functionally linked, without direction, to [same complex] COPA.
CLTA is functionally linked, without direction, to [same reaction] NCF2.
CLTA is functionally linked, without direction, to [shared input] GBF1, GOSR2, USO1.
CLTA is inhibited by (-) [inhibition, same complex, shared input] ARF1, EPN1, EPN2, EPS15.
CLTA is inhibited by (-) [inhibition] GGA3, UBQLN2.